Fatty Acid Elongation-Saturated in Acetobacter tropicalis
Subsystem of Ankrah2021 - Genome scale metabolic model of Drosophila gut microbe Acetobacter tropicalis (BioModels MODEL2002040004), a genome-scale metabolic model of Acetobacter tropicalis. It holds 39 reactions and 10 genes.

- Acetoacetyl-ACP + H+ + NADPH ⇌ (3R)-3-Hydroxyacyl-[acyl-carrier protein] + NADP+ in the cytoplasm. 3-oxoacyl-[acyl-carrier-protein] reductase (n-C4:0) (EC 1.1.1.100), encoded by AtDm6_0019 or AtDm6_3197 or AtDm6_2984 or AtDm6_1959 or AtDm6_3190 or AtDm6_2581.
- (3R)-3-Hydroxyacyl-[acyl-carrier protein] → But-2-enoyl-[acyl-carrier protein] + H2O in the cytoplasm. 3-hydroxyacyl-[acyl-carrier-protein] dehydratase (n-C4:0) (EC 4.2.1.59), encoded by AtDm6_0713.
- But-2-enoyl-[acyl-carrier protein] + H+ + NADH → Butyryl-ACP (n-C4:0ACP) + NAD+ in the cytoplasm. Enoyl-[acyl-carrier-protein] reductase (NADH) (n-C4:0) (EC 1.3.1.9), encoded by AtDm6_2953.
- Butyryl-ACP (n-C4:0ACP) + H+ + Malonyl-[acyl-carrier protein] → 3-Oxohexanoyl-[acyl-carrier protein] + acyl carrier protein + CO2 in the cytoplasm. 3-oxoacyl-[acyl-carrier-protein] synthase (n-C6:0) (EC 2.3.1.179), encoded by AtDm6_2380 or AtDm6_2981.
- 3-Oxohexanoyl-[acyl-carrier protein] + H+ + NADPH ⇌ (R)-3-Hydroxyhexanoyl-[acyl-carrier protein] + NADP+ in the cytoplasm. 3-oxoacyl-[acyl-carrier-protein] reductase (n-C6:0) (EC 1.1.1.100), encoded by AtDm6_0019 or AtDm6_3197 or AtDm6_2984 or AtDm6_1959 or AtDm6_3190 or AtDm6_2581.
- (R)-3-Hydroxyhexanoyl-[acyl-carrier protein] → H2O + trans-Hex-2-enoyl-[acyl-carrier protein] in the cytoplasm. 3-hydroxyacyl-[acyl-carrier-protein] dehydratase (n-C6:0) (EC 4.2.1.59), encoded by AtDm6_0713.
- H+ + NADH + trans-Hex-2-enoyl-[acyl-carrier protein] → Hexanoyl-ACP (n-C6:0ACP) + NAD+ in the cytoplasm. Enoyl-[acyl-carrier-protein] reductase (NADH) (n-C6:0) (EC 1.3.1.9), encoded by AtDm6_2953.
- H+ + Hexanoyl-ACP (n-C6:0ACP) + Malonyl-[acyl-carrier protein] → 3-Oxooctanoyl-[acyl-carrier protein] + acyl carrier protein + CO2 in the cytoplasm. 3-oxoacyl-[acyl-carrier-protein] synthase (n-C8:0) (EC 2.3.1.179), encoded by AtDm6_2981 or AtDm6_2380.
- 3-Oxooctanoyl-[acyl-carrier protein] + H+ + NADPH ⇌ (R)-3-Hydroxyoctanoyl-[acyl-carrier protein] + NADP+ in the cytoplasm. 3-oxoacyl-[acyl-carrier-protein] reductase (n-C8:0) (EC 1.1.1.100), encoded by AtDm6_0019 or AtDm6_3197 or AtDm6_2984 or AtDm6_1959 or AtDm6_3190 or AtDm6_2581.
- (R)-3-Hydroxyoctanoyl-[acyl-carrier protein] → H2O + trans-Oct-2-enoyl-[acyl-carrier protein] in the cytoplasm. 3-hydroxyacyl-[acyl-carrier-protein] dehydratase (n-C8:0) (EC 4.2.1.59), encoded by AtDm6_0713.
- H+ + NADH + trans-Oct-2-enoyl-[acyl-carrier protein] → NAD+ + Octanoyl-ACP (n-C8:0ACP) in the cytoplasm. Enoyl-[acyl-carrier-protein] reductase (NADH) (n-C8:0) (EC 1.3.1.9), encoded by AtDm6_2953.
- H+ + Malonyl-[acyl-carrier protein] + Octanoyl-ACP (n-C8:0ACP) → 3-Oxodecanoyl-[acyl-carrier protein] + acyl carrier protein + CO2 in the cytoplasm. 3-oxoacyl-[acyl-carrier-protein] synthase (n-C10:0) (EC 2.3.1.179), encoded by AtDm6_2981 or AtDm6_2380.
- 3-Oxodecanoyl-[acyl-carrier protein] + H+ + NADPH ⇌ (R)-3-Hydroxydecanoyl-[acyl-carrier protein] + NADP+ in the cytoplasm. 3-oxoacyl-[acyl-carrier-protein] reductase (n-C10:0) (EC 1.1.1.100), encoded by AtDm6_0019 or AtDm6_3197 or AtDm6_2984 or AtDm6_1959 or AtDm6_3190 or AtDm6_2581.
- (R)-3-Hydroxydecanoyl-[acyl-carrier protein] → H2O + trans-Dec-2-enoyl-[acyl-carrier protein] in the cytoplasm. 3-hydroxyacyl-[acyl-carrier-protein] dehydratase (n-C10:0) (EC 4.2.1.59), encoded by AtDm6_0713.
- H+ + NADH + trans-Dec-2-enoyl-[acyl-carrier protein] → Decanoyl-ACP (n-C10:0ACP) + NAD+ in the cytoplasm. Enoyl-[acyl-carrier-protein] reductase (NADH) (n-C10:0) (EC 1.3.1.9), encoded by AtDm6_2953.
- Decanoyl-ACP (n-C10:0ACP) + H+ + Malonyl-[acyl-carrier protein] → 3-Oxododecanoyl-[acyl-carrier protein] + acyl carrier protein + CO2 in the cytoplasm. 3-oxoacyl-[acyl-carrier-protein] synthase (n-C12:0) (EC 2.3.1.179), encoded by AtDm6_2981 or AtDm6_2380.
- 3-Oxododecanoyl-[acyl-carrier protein] + H+ + NADPH ⇌ (R)-3-Hydroxydodecanoyl-[acyl-carrier protein] + NADP+ in the cytoplasm. 3-oxoacyl-[acyl-carrier-protein] reductase (n-C12:0) (EC 1.1.1.100), encoded by AtDm6_0019 or AtDm6_3197 or AtDm6_2984 or AtDm6_1959 or AtDm6_3190 or AtDm6_2581.
- (R)-3-Hydroxydodecanoyl-[acyl-carrier protein] → H2O + trans-Dodec-2-enoyl-[acyl-carrier protein] in the cytoplasm. 3-hydroxyacyl-[acyl-carrier-protein] dehydratase (n-C12:0) (EC 4.2.1.59), encoded by AtDm6_0713.
- H+ + NADH + trans-Dodec-2-enoyl-[acyl-carrier protein] → Dodecanoyl-ACP (n-C12:0ACP) + NAD+ in the cytoplasm. Enoyl-[acyl-carrier-protein] reductase (NADH) (n-C12:0) (EC 1.3.1.9), encoded by AtDm6_2953.
- Dodecanoyl-ACP (n-C12:0ACP) + H+ + Malonyl-[acyl-carrier protein] → 3-Oxotetradecanoyl-[acyl-carrier protein] + acyl carrier protein + CO2 in the cytoplasm. 3-oxoacyl-[acyl-carrier-protein] synthase (n-C14:0) (EC 2.3.1.179), encoded by AtDm6_2981 or AtDm6_2380.
- 3-Oxotetradecanoyl-[acyl-carrier protein] + H+ + NADPH ⇌ (R)-3-Hydroxytetradecanoyl-[acyl-carrier protein] + NADP+ in the cytoplasm. 3-oxoacyl-[acyl-carrier-protein] reductase (n-C14:0) (EC 1.1.1.100), encoded by AtDm6_0019 or AtDm6_3197 or AtDm6_2984 or AtDm6_1959 or AtDm6_3190 or AtDm6_2581.
- (R)-3-Hydroxytetradecanoyl-[acyl-carrier protein] → H2O + trans-Tetradec-2-enoyl-[acyl-carrier protein] in the cytoplasm. 3-hydroxyacyl-[acyl-carrier-protein] dehydratase (n-C14:0) (EC 4.2.1.59), encoded by AtDm6_0713.
- H+ + NADH + trans-Tetradec-2-enoyl-[acyl-carrier protein] → Myristoyl-ACP (n-C14:0ACP) + NAD+ in the cytoplasm. Enoyl-[acyl-carrier-protein] reductase (NADH) (n-C14:0) (EC 1.3.1.9), encoded by AtDm6_2953.
- H+ + Malonyl-[acyl-carrier protein] + Myristoyl-ACP (n-C14:0ACP) → 3-Oxohexadecanoyl-[acyl-carrier protein] + acyl carrier protein + CO2 in the cytoplasm. 3-oxoacyl-[acyl-carrier-protein] synthase (n-C16:0) (EC 2.3.1.179), encoded by AtDm6_2380 or AtDm6_2981.
- 3-Oxohexadecanoyl-[acyl-carrier protein] + H+ + NADPH ⇌ R-3-hydroxypalmitoyl-[acyl-carrier protein] + NADP+ in the cytoplasm. 3-oxoacyl-[acyl-carrier-protein] reductase (n-C16:0) (EC 1.1.1.100), encoded by AtDm6_0019 or AtDm6_3197 or AtDm6_2984 or AtDm6_1959 or AtDm6_3190 or AtDm6_2581.
- R-3-hydroxypalmitoyl-[acyl-carrier protein] → H2O + trans-Hexadec-2-enoyl-[acyl-carrier protein] in the cytoplasm. 3-hydroxyacyl-[acyl-carrier-protein] dehydratase (n-C16:0) (EC 4.2.1.59), encoded by AtDm6_0713.
- H+ + NADH + trans-Hexadec-2-enoyl-[acyl-carrier protein] → NAD+ + Palmitoyl-ACP (n-C16:0ACP) in the cytoplasm. Enoyl-[acyl-carrier-protein] reductase (NADH) (n-C16:0) (EC 1.3.1.9), encoded by AtDm6_2953.
- H+ + Malonyl-[acyl-carrier protein] + Palmitoyl-ACP (n-C16:0ACP) → 3-Oxooctadecanoyl-[acyl-carrier protein] + acyl carrier protein + CO2 in the cytoplasm. 3-oxoacyl-[acyl-carrier-protein] synthase (n-C18:0) (EC 2.3.1.179), encoded by AtDm6_2981 or AtDm6_2380.
- 3-Oxooctadecanoyl-[acyl-carrier protein] + H+ + NADPH ⇌ (R)-3-Hydroxyoctadecanoyl-[acyl-carrier protein] + NADP+ in the cytoplasm. 3-oxoacyl-[acyl-carrier-protein] reductase (n-C18:0) (EC 1.1.1.100), encoded by AtDm6_0019 or AtDm6_3197 or AtDm6_2984 or AtDm6_1959 or AtDm6_3190 or AtDm6_2581.
- (R)-3-Hydroxyoctadecanoyl-[acyl-carrier protein] → H2O + trans-octadec-2-enoyl-[acyl-carrier protein] in the cytoplasm. 3-hydroxyacyl-[acyl-carrier-protein] dehydratase (n-C18:0) (EC 4.2.1.59), encoded by AtDm6_0713.
- H+ + NADH + trans-octadec-2-enoyl-[acyl-carrier protein] → NAD+ + Octadecanoyl-ACP (n-C18:0ACP) in the cytoplasm. Enoyl-[acyl-carrier-protein] reductase (NADH) (n-C18:0) (EC 1.3.1.9), encoded by AtDm6_2953.
- H+ + NADPH + trans-octadec-2-enoyl-[acyl-carrier protein] → NADP+ + Octadecanoyl-ACP (n-C18:0ACP) in the cytoplasm. Enoyl-[acyl-carrier-protein] reductase (NADPH) (n-C18:0) (EC 1.3.1.10), encoded by AtDm6_2953.
- H+ + NADPH + trans-Hexadec-2-enoyl-[acyl-carrier protein] → NADP+ + Palmitoyl-ACP (n-C16:0ACP) in the cytoplasm. Enoyl-[acyl-carrier-protein] reductase (NADPH) (n-C16:0) (EC 1.3.1.10), encoded by AtDm6_2953.
- H+ + NADPH + trans-Tetradec-2-enoyl-[acyl-carrier protein] → Myristoyl-ACP (n-C14:0ACP) + NADP+ in the cytoplasm. Enoyl-[acyl-carrier-protein] reductase (NADPH) (n-C14:0) (EC 1.3.1.10), encoded by AtDm6_2953.
- H+ + NADPH + trans-Dodec-2-enoyl-[acyl-carrier protein] → Dodecanoyl-ACP (n-C12:0ACP) + NADP+ in the cytoplasm. Enoyl-[acyl-carrier-protein] reductase (NADPH) (n-C12:0) (EC 1.3.1.10), encoded by AtDm6_2953.
- H+ + NADPH + trans-Dec-2-enoyl-[acyl-carrier protein] → Decanoyl-ACP (n-C10:0ACP) + NADP+ in the cytoplasm. Enoyl-[acyl-carrier-protein] reductase (NADPH) (n-C10:0) (EC 1.3.1.10), encoded by AtDm6_2953.
- H+ + NADPH + trans-Oct-2-enoyl-[acyl-carrier protein] → NADP+ + Octanoyl-ACP (n-C8:0ACP) in the cytoplasm. Enoyl-[acyl-carrier-protein] reductase (NADPH) (n-C8:0) (EC 1.3.1.10), encoded by AtDm6_2953.
- H+ + NADPH + trans-Hex-2-enoyl-[acyl-carrier protein] → Hexanoyl-ACP (n-C6:0ACP) + NADP+ in the cytoplasm. Enoyl-[acyl-carrier-protein] reductase (NADPH) (n-C6:0) (EC 1.3.1.10), encoded by AtDm6_2953.
- But-2-enoyl-[acyl-carrier protein] + H+ + NADPH → Butyryl-ACP (n-C4:0ACP) + NADP+ in the cytoplasm. Enoyl-[acyl-carrier-protein] reductase (NADPH) (n-C4:0) (EC 1.3.1.10), encoded by AtDm6_2953.

Genes: AtDm6_0019, AtDm6_3197, AtDm6_2984, AtDm6_1959, AtDm6_3190, AtDm6_2581, AtDm6_0713, AtDm6_2953, AtDm6_2380, AtDm6_2981